MNXR197465: reaction in the MetaNetX namespace

Reaction: (S)-4-hydroxy-2-oxopentanoate (MNXM1364820) = (2Z)-2,4-dihydroxypent-2-enoate (MNXM1364821)
Mass and charge balanced.
Compounds:
- (S)-4-hydroxy-2-oxopentanoate (MNXM1364820; chebi:73143), C5H7O4, charge -1, SMILES C[C@H](O)CC(=O)C(=O)[O-]
- (2Z)-2,4-dihydroxypent-2-enoate (MNXM1364821; metacycM:CPD-14442), C5H7O4, charge -1, SMILES CC(O)/C=C(\O)C(=O)[O-]

The same reaction in each source database:
- MetaCyc RXN-13460: (S)-4-hydroxy-2-oxopentanoate => (2Z)-2,4-dihydroxypent-2-enoate
